Drug: Hop strobile (Non-JPS)
KEGG drug D10239
Also called: Luppuli strobilus

## Properties
Source: Humulus lupulus

## Classification
Risk category of Japanese OTC drugs > Third-class OTC drugs > Crude drugs > Hop strobile
Crude drugs > Dicot plants: rosids > Cannabaceae (hop family)
Drugs listed in the Japanese Pharmacopoeia > Crude drugs (non-JPS)

## Comment
Cannabaceae (hop family) Hop mature strobile; Standards for non-pharmacopoeial crude drugs

## Cross-references
PubChem: 163312270
